Pathway: nitrate reduction (denitrification)
Organism: Bacillus subtilis (strain 168)

Class: Nitrogen metabolism

Sub-pathway: dinitrogen from nitrate
Step 1 of 4: Assimilatory nitrate reductase catalytic subunit, gene nasC (BSU03310), UniProt P42434, EC 1.7.-.-
  Cofactors: [4Fe-4S] cluster, Mo-bis(molybdopterin guanine dinucleotide)
  Function: Nitrate reductase is a key enzyme involved in the first step of nitrate assimilation in plants, fungi and bacteria.
